Ortholog: long-chain fatty acid omega-monooxygenase
KEGG ortholog K07425
Symbol: CYP4A
EC: 1.14.14.80

Reactions catalysed
Fatty acid + Oxygen + [Reduced NADPH---hemoprotein reductase] <=> omega-Hydroxy fatty acid + [Oxidized NADPH---hemoprotein reductase] + H2O (R01348)
Arachidonate + [Reduced NADPH---hemoprotein reductase] + Oxygen <=> 20-HETE + [Oxidized NADPH---hemoprotein reductase] + H2O (R07041)
Arachidonate + [Reduced NADPH---hemoprotein reductase] + Oxygen <=> 19(S)-HETE + [Oxidized NADPH---hemoprotein reductase] + H2O (R07046)
Arachidonate + Oxygen + NADPH + H+ <=> 11,12-EET + NADP+ + H2O (R07050)
Retinoate + [Reduced NADPH---hemoprotein reductase] + Oxygen <=> all-trans-18-Hydroxyretinoic acid + [Oxidized NADPH---hemoprotein reductase] + H2O (R08390)

Pathways
Fatty acid degradation (map00071)
Arachidonic acid metabolism (map00590)
Retinol metabolism (map00830)
Metabolic pathways (map01100)
PPAR signaling pathway (map03320)
Vascular smooth muscle contraction (map04270)
Inflammatory mediator regulation of TRP channels (map04750)

Functional classification
KEGG Orthology (KO) > Brite Hierarchies > Protein families: metabolism > Cytochrome P450
Enzymes > 1. Oxidoreductases > 1.14  Acting on paired donors, with incorporation or reduction of molecular oxygen > 1.14.14  With reduced flavin or flavoprotein as one donor, and incorporation of one atom of oxygen into the other donor > 1.14.14.80  long-chain fatty acid omega-monooxygenase
Cytochrome P450 > Cytochrome P450, animal type > CYP4 family

Genes in model organisms
Homo sapiens (human): CYP4A11, CYP4A22
Mus musculus (house mouse): Cyp4a32, Cyp4a10, Cyp4a12b, Cyp4a14, Cyp4a29, Cyp4a12a, Cyp4a30b, Cyp4a31
Rattus norvegicus (rat): Cyp4a2l1, Cyp4a2, Cyp4a8, Cyp4a3, Cyp4a1

Cross-references
GO: 0052869

References
Kimura S et al. The rat clofibrate-inducible CYP4A gene subfamily. I. Complete intron and exon sequence of the CYP4A1 and CYP4A2 genes, unique exon organization, and identification of a conserved 19-bp upstream element. DNA 8:503-16 (1989) PMID:2766932 [CYP4A1]
Earnshaw D et al. Differential splicing in the 3' non-coding region of rat cytochrome P-452 (P450 IVA1) mRNA. FEBS Lett 236:357-61 (1988) PMID:3410047 [CYP4A10]
Heng YM et al. A novel murine P-450 gene, Cyp4a14, is part of a cluster of Cyp4a and Cyp4b, but not of CYP4F, genes in mouse and humans. Biochem J 325 ( Pt 3):741-9 (1997) PMID:9271096 [CYP4A14]
Lundell K. Cloning and expression of two novel pig liver and kidney fatty acid hydroxylases [cytochrome P450 (CYP)4A24 and CYP4A25]. Biochem J 363:297-303 (2002) PMID:11931657 [CYP4A24]
